MNXR173134: propanoyl-CoA:glyoxylate C-propanoyltransferase (thioester-hydrolysing, 2-carboxyethyl-forming)

Reaction: (R)-2-hydroxyglutarate (MNXM1094088) + H(+) (MNXM1) + CoA (MNXM727276) = propanoyl-CoA (MNXM1364266) + glyoxylate (MNXM69) + H2O (WATER)
Mass and charge balanced.
EC numbers: 2.3.3.11 (2-hydroxyglutarate synthase)

The same reaction in each source database:
- ModelSEED rxn15092 (propanoyl-CoA:glyoxylate C-propanoyltransferase (thioester-hydrolysing, 2-carboxyethyl-forming); 2-hydroxyglutarate glyoxylate-lyase (CoA-propanoylating); R00932): CoA + H+ + (R)-2-Hydroxyglutarate = H2O + Glyoxalate + Propionyl-CoA
